Curated chemical-gene interactions, Comparative Toxicogenomics Database
Organism: organism not stated

The compound binds to protein:
- FFAR1, FFAR2 (PMID 36048341)

Interactions in context:
- the compound inhibits the reaction [XDH protein alternative form results in increased chemical synthesis of Uric Acid] (PMID 19231354)
- the compound inhibits the reaction [XDH protein alternative form results in increased reduction of bis(2,9-dimethyl-1,10-phenanthroline)copper(II)] (PMID 19231354)

Effects on cell and tissue processes:
- the compound results in decreased alditol:NADP+ 1-oxidoreductase activity (PMID 25698248)
- the compound results in decreased detection of oxidative stress (PMID 25698248)

Compound: Chlorogenic Acid (MeSH D002726)
